Organism: Rattus norvegicus
Source: iPTMnet
Note: the organism is that of the substrates

Substrates (phosphorylation sites) (3):
- Akt1 (AKT serine/threonine kinase 1): S473 (UniProt); PMID 10400692
- Eif4ebp1 (eukaryotic translation initiation factor 4E binding protein 1): S64 (UniProt); PMID 7939721
- Rps6kb1 (ribosomal protein S6 kinase B1): T412 (UniProt); PMID 11516946

Enzyme: MTOR
